Guanine nucleotide binding protein (G protein), beta polypeptide 1 (gene GNB1, UniProt B1AKQ8, HMDBP11488, locus 1p36.33)

Organism: Homo sapiens
Domains: WD40 (PF00400)

Associated metabolites:
Guanosine triphosphate; Guanosine diphosphate; Guanosine monophosphate